Curated chemical-gene interactions, Comparative Toxicogenomics Database
Organism: Danio rerio

The compound results in increased expression of mRNA:
- acat2, acin1b, aldoaa, aldoab, aldob, api5, apoeb, atp5f1a, birc5a, birc5b, calm2a, calm2b, calua, calub, casq1b, ccna1, ccna2, ccnb1, ccnb2, ccne1, ccng1, cdc20, cdc27, cdk1, chia.1, chia.3, ckmt1, clu, cyp11a1.1, dhcr7, eif3i, elovl5, elovl6, eno3, fabp3, fbxo5, glulb, gmnn, gpib, hmgcs1, hsd17b12a, hsd3b1, hspa5, hspa9, idh2, kif23, ldha, ldhba, mcl1a, mcl1b, mcm2, mcm3, mcm5, mcm7, mdh2, mybphb, nherf1a, orc6, org, oxct1b, p4ha2, p4hb, pgrmc2, phgdh, pold1, pole2, pvalb1, pvalb2, pvalb4, pygmb, rab35b, rbp2a, rbp2b, rdh12, retsatl, rock2b, rrm1, s100a1, slc13a2, slc16a3b, slc25a4, slc25a5, slc31a1, slc34a2a, slc35b1, slc35b4, slc39a13, slc5a1, slc5a2, top1a, top2a, tpi1a, trip13, vdac1, vdac2, vtg1, vtg2, zar1, zp2.2, zp2.3, zp2l1, zp3, zp3b (PMID 23427857)
- atg3, atg7, becn1, cdkn1a, edem1, fasn, il1b, il6, lpin1a, map1lc3b, pparg, rab7a, rgn, rplp0, scd, serpine1, spns1, sqstm1, srebf1, tnfa (PMID 37806615)
- cyp11c1, cyp19a1a, cyp21a2, esr1, hhex, HMGCR, pax8, star (PMID 23399300)
- ap1s1, slco1d1 (PMID 28143724)
- bdnf (PMID 27710860)
- ugt1ab (PMID 33182161)

The compound results in decreased expression of mRNA:
- aanat1, acad11, acat2, acsl4a, agxta, aldh16a1, aldh2.1, aldob, apoa1a, bcat1, cad, calm3b, calua, ckmt1, cyp26b1, cyp4v2a, dap, DAP1B, ddc, dedd2, dio2, echs1, eif3i, elovl5, eno3, faah2a, fabp3, fbp1b, gatm, gcdha, ghrb, glud1b, glula, gnsb, gstz1, hexa, hmgcs1, hsd11b2, khk, maoa, mcl1b, moxd1, ndufs1, pdcd4a, pdk2b, pfn2a, pgk1, pim1, prdx6, rab32a, rap2b, rhogb, sdha, shmt1, slc13a1, slc25a32a, slc25a5, slc2a12, slc38a4, slc40a1, timmdc1, tnfrsf18, tomm40, tp53, vdac2, vtg2, vtg3, xylb (PMID 23427857)
- atp1b2b, mt-co2, mt-co3, ctsbb, mt-cyb, laptm4b (PMID 36356740)
- slco2b1, slco3a1a, slco4a1, tgfb1a (PMID 28143724)
- cyp11a1.1, cyp17a1, NR5A1 (PMID 23399300)
- pparaa, pparg (PMID 33581636)
- slco1d1 (PMID 27710860)

The compound results in decreased expression of protein:
- cat, etfa, glud1b, hspa5, hspa9, p4ha2, p4hb, pfn2a, pgk1, rbp2b (PMID 23427857)
- NR5A1 (PMID 23399300)
- rab7a (PMID 37806615)

The compound results in increased expression of protein:
- eif3i, hspa9, krt18a.1, ndufs1, pter, rbp2b, sdha (PMID 23427857)
- map1lc3b, sqstm1 (PMID 37806615)

The compound affects the expression of mRNA:
- apoa1a, chia.1, chia.2, chia.3, slc13a2, th2 (PMID 23427857)

The compound results in decreased methylation of promoter:
- ddx4 (PMID 26712470)

The compound results in decreased activity of protein:
- slco1d1 (PMID 25088042)

The compound results in increased methylation of promoter:
- vtg1 (PMID 26712470)

Interactions in context:
- [ammonium 2,3,3,3-tetrafluoro-2-(heptafluoropropoxy)-propanoate co-treated with the compound] results in decreased expression of ATP1B2B mRNA (PMID 36356740)
- [the compound co-treated with perfluorobutyric acid co-treated with perfluorotetradecanoic acid] results in increased expression of CDKN1A protein (PMID 37806615)
- [ammonium 2,3,3,3-tetrafluoro-2-(heptafluoropropoxy)-propanoate co-treated with the compound] results in decreased expression of COX2 mRNA (PMID 36356740)
- [ammonium 2,3,3,3-tetrafluoro-2-(heptafluoropropoxy)-propanoate co-treated with the compound] results in decreased expression of COX3 mRNA (PMID 36356740)
- [ammonium 2,3,3,3-tetrafluoro-2-(heptafluoropropoxy)-propanoate co-treated with the compound] results in decreased expression of CTSBB mRNA (PMID 36356740)
- [ammonium 2,3,3,3-tetrafluoro-2-(heptafluoropropoxy)-propanoate co-treated with the compound] results in decreased expression of CYTB mRNA (PMID 36356740)
- the compound binds to and results in increased activity of ESR2A protein (PMID 33049310)
- the compound binds to and results in increased activity of ESR2B protein (PMID 33049310)
- [monoethyl phthalate co-treated with monobutyl phthalate co-treated with mono-benzyl phthalate co-treated with mono-(2-ethylhexyl)phthalate co-treated with monoisononylphthalate co-treated with Triclosan co-treated with perfluorohexanesulfonic acid co-treated with the compound co-treated with perfluorooctane sulfonic acid] results in increased expression of FABP4A mRNA (PMID 31470313)
- [ammonium 2,3,3,3-tetrafluoro-2-(heptafluoropropoxy)-propanoate co-treated with the compound] results in decreased expression of LAPTM4B mRNA (PMID 36356740)
- [the compound co-treated with perfluorobutyric acid co-treated with perfluorotetradecanoic acid] results in decreased expression of MAP1LC3B protein (PMID 37806615)
- [the compound co-treated with perfluorobutyric acid co-treated with perfluorotetradecanoic acid] results in increased expression of MAP1LC3B protein (PMID 37806615)
- [the compound co-treated with perfluorobutyric acid co-treated with perfluorotetradecanoic acid] results in decreased expression of RAB7 protein (PMID 37806615)
- [the compound co-treated with perfluorobutyric acid co-treated with perfluorotetradecanoic acid] results in increased expression of SERPINE1 protein (PMID 37806615)
- [the compound co-treated with perfluorobutyric acid co-treated with perfluorotetradecanoic acid] results in decreased expression of SQSTM1 protein (PMID 37806615)

Effects on cell and tissue processes:
- the compound results in increased acetate biosynthetic process, in Embryo, Nonmammalian (PMID 32540561)
- the compound results in increased amino-acid betaine biosynthetic process, in Embryo, Nonmammalian (PMID 32540561)
- the compound results in decreased carnitine biosynthetic process, in Embryo, Nonmammalian (PMID 32540561)
- the compound results in increased cell death, in Liver, Cell Line (PMID 27917506)
- the compound results in increased choline biosynthetic process, in Embryo, Nonmammalian (PMID 32540561)
- [ammonium 2,3,3,3-tetrafluoro-2-(heptafluoropropoxy)-propanoate co-treated with the compound] results in decreased embryo development ending in birth or egg hatching, in Embryo, Nonmammalian (PMID 36356740)
- Nicotinamide Mononucleotide inhibits the reaction [the compound results in decreased embryo development ending in birth or egg hatching], in Embryo, Nonmammalian, Ovum (PMID 38830045)
- the compound results in decreased embryo development ending in birth or egg hatching, in Embryo, Nonmammalian (PMID 36356740)
- the compound results in decreased embryo development ending in birth or egg hatching, in Embryo, Nonmammalian, Ovum (PMID 38830045)
- the compound results in decreased eye morphogenesis, in Embryo, Nonmammalian, Eye (PMID 33182161)
- [monoethyl phthalate co-treated with monobutyl phthalate co-treated with mono-benzyl phthalate co-treated with mono-(2-ethylhexyl)phthalate co-treated with monoisononylphthalate co-treated with Triclosan co-treated with perfluorohexanesulfonic acid co-treated with the compound co-treated with perfluorooctane sulfonic acid] results in increased fat cell proliferation, in Embryo, Nonmammalian, Intra-Abdominal Fat (PMID 31470313)
- [the compound results in increased fatty acid metabolic process] which results in increased abundance of Myristic Acid, in Embryo, Nonmammalian (PMID 33581636)
- [the compound results in decreased glucose 6-phosphate metabolic process] which results in decreased abundance of Glucose-6-Phosphate, in Embryo, Nonmammalian (PMID 32540561)
- the compound results in decreased glutamate biosynthetic process, in Embryo, Nonmammalian (PMID 32540561)
- the compound results in increased glutamine biosynthetic process, in Embryo, Nonmammalian (PMID 32540561)
- the compound results in decreased glutathione biosynthetic process, in Embryo, Nonmammalian (PMID 32540561)
- the compound results in increased isoleucine biosynthetic process, in Embryo, Nonmammalian (PMID 32540561)
- the compound results in increased leucine biosynthetic process, in Embryo, Nonmammalian (PMID 32540561)
- the compound results in increased lipid droplet formation, in Embryo, Nonmammalian (PMID 33581636)
- the compound results in increased L-phenylalanine biosynthetic process, in Embryo, Nonmammalian (PMID 32540561)
- [monoethyl phthalate co-treated with monobutyl phthalate co-treated with mono-benzyl phthalate co-treated with mono-(2-ethylhexyl)phthalate co-treated with monoisononylphthalate co-treated with Triclosan co-treated with perfluorohexanesulfonic acid co-treated with the compound co-treated with perfluorooctane sulfonic acid] results in decreased metabolic process, in Embryo, Nonmammalian (PMID 31470313)
- the compound affects metabolic process, in Liver, Cell Line (PMID 27917506)
- Nicotinamide Mononucleotide inhibits the reaction [the compound affects mitochondrion organization], in Embryo, Nonmammalian, Oocytes, Mitochondria (PMID 38830045)
- the compound affects mitochondrion organization, in Embryo, Nonmammalian, Oocytes, Mitochondria (PMID 38830045)
- the compound results in decreased NAD biosynthetic process, in Embryo, Nonmammalian, Oocytes (PMID 38830045)
- [the compound co-treated with perfluorobutyric acid co-treated with perfluorotetradecanoic acid] results in increased negative regulation of autophagy, in Liver (PMID 37806615)
- the compound results in increased negative regulation of embryonic development, in Embryo, Nonmammalian (PMID 32540561)
- the compound results in increased negative regulation of locomotion involved in locomotory behavior, in Embryo, Nonmammalian (PMID 32540561)
- the compound affects pancreas morphogenesis, in Embryo, Nonmammalian, Pancreas (PMID 33581636)
- the compound results in increased positive regulation of apoptotic process involved in development, in Embryo, Nonmammalian (PMID 36356740)
- the compound results in increased positive regulation of autophagy, in Embryo, Nonmammalian (PMID 36356740)
- [the compound results in increased positive regulation of detection of glucose] which affects the abundance of Glucose, in Embryo, Nonmammalian (PMID 32540561)
- the compound results in decreased positive regulation of multicellular organism growth (PMID 28143724)
- the compound results in increased proline biosynthetic process, in Embryo, Nonmammalian (PMID 32540561)
- the compound results in increased pyruvate biosynthetic process, in Embryo, Nonmammalian (PMID 32540561)
- the compound affects regulation of autophagy, in Liver (PMID 37806615)
- Nicotinamide Mononucleotide inhibits the reaction [the compound affects regulation of mitochondrial membrane potential], in Embryo, Nonmammalian, Oocytes, Mitochondria, Mitochondrial Membranes (PMID 38830045)
- the compound affects regulation of mitochondrial membrane potential, in Embryo, Nonmammalian, Oocytes, Mitochondria, Mitochondrial Membranes (PMID 38830045)
- [ammonium 2,3,3,3-tetrafluoro-2-(heptafluoropropoxy)-propanoate co-treated with the compound] affects spinal cord development, in Embryo, Nonmammalian (PMID 36356740)
- the compound affects spinal cord development, in Embryo, Nonmammalian (PMID 36356740)
- the compound results in decreased swim bladder morphogenesis, in Embryo, Nonmammalian (PMID 33182161)
- the compound results in increased taurine biosynthetic process, in Embryo, Nonmammalian (PMID 32540561)
- the compound results in increased tryptophan biosynthetic process, in Embryo, Nonmammalian (PMID 32540561)
- the compound results in increased tyrosine biosynthetic process, in Embryo, Nonmammalian (PMID 32540561)
- the compound results in increased valine biosynthetic process, in Embryo, Nonmammalian (PMID 32540561)

Compound: perfluorooctanoic acid (MeSH C023036)
